Pathway figure: Model depicts mechanisms by which morphological defects are induced in isc1Δ cells under stress conditions
Paper: Cellular Morphogenesis Under Stress Is Influenced by the Sphingolipid Pathway Gene ISC1 and DNA Integrity Checkpoint Genes in Saccharomyces cerevisiae. Kaushlendra Tripathi, et al. Genetics. 2011 Oct;189(2):533-547. PMC3189794, F9

Caption: Model depicts mechanisms by which morphological defects are induced in isc1Δ cells under stress conditions. (A) In one pathway, HU treatment of isc1Δ cells generates signals that are recognized by Rad9 and passed to Rad53, inhibiting the latter and leading to overproduction and/or stabilization of Swe1. This leads to Cdk1 phosphorylation and inactivation, resulting in a G2/M arrest and defects in actin dynamics. Furthermore, ISC1 gene deletion causes cell-wall defects under HU stress. The combination of the actin defect and the cell-wall defect leads to morphological aberrations. Alternatively, HU treatment of isc1Δ cells leads to stabilization of Swe1, which inactivates Cdk1; also HU treatment of isc1Δ cells causes signaling through Rad9 and Rad53. Both Cdk1 and Rad53 (see parallel pathways in Figure 9A) pathways finally lead to actin and cell-wall defects, causing morphological aberrations. Finally, Cdk1 is known to phosphorylate Rad53 to control cellular morphology. In isc1Δ cells, this pathway may also be active (arrow from Cdk1 to Rad53). The role of Mrc1, Tof1, and Csm3 is not shown. (B) Galactose or butanol treatment of isc1Δ cells causes Swe1 stabilization that, in turn, causes morphological aberrations.
